Pathway figure: In silico network and pathway enrichment analysis
Paper: Identification of cereblon-binding proteins and relationship with response and survival after IMiDs in multiple myeloma. Yuan Xiao Zhu, et al. Blood. 2014 Jul 24;124(4):536-545. PMC4110660, F2
Automatic matches of the figure's words to Homo sapiens gene names (unchecked): DNAJA2, SRP54, HMGCS1, ZFR, DIDO1, HSPA2, GNL2, G6PD, PSMA3, USP33, DNAJA1, SMAD2, GPI, STUB1, PSMC6, PSMD2, MYC, PSMC2, GART, IMPDH1, MSH6, MAGED1, AHSA1, TNS3, NFATC3, CREBBP, CCNB1, PPIF, UBE2E1, PSMD11, E2F1, ESR1, UBC, GEMIN5, BRCA1, RBBP4, NUP153, SPEN, SKA3, IPO4, EP300, CHD7, TP53, XPO1, ZNF485, NUP155, SSBP2, ARID2, KPNA2, TET1, MAPK1, CTCF, DHPS, ZBTB7A, SIN3B, NAP1L1, HDAC2, HDAC4, PRDM15, IKZF1, IKZF3, CRBN, CUL4A, DDB1, CUL4B

Caption: In silico network and pathway enrichment analysis. Lists of the proteins in the CRBN complex that upregulated (A) or downregulated (B) in response to lenolidomide were evaluated against the latest versions of the following databases (covering >50% of human proteins): CellMap, Reactome, KEGG, NCI-PID, and BioCartel. Linker genes were included in the network modeling and pathway enrichment predictions. Results were filtered for a P value < .05 and a false discovery rate < 0.05. The separate networks modeled from downregulation vs upregulation lists are presented in (A) and (B), and the association or connection between IKZF1 and CRBN was a custom annotation added to the figures.
